Organism: Homo sapiens

Regulation collected from pathway and interaction resources:
Signalling regulators without a cited paper, each activates [this gene product]: RCC1 [Wang]
AR (Androgen receptor) regulates transcription of [this gene product] [HTRIdb; PMID 20610535]
FOXP3 (Forkhead box protein P3) regulates transcription of [this gene product] [HTRIdb; PMID 20554955]
Binding partners, no direction known: NUP205 [HINT, Wang; PMID 35679397]; NUP214 [HINT, Wang; PMID 35679397]; NUP85 [HINT, Wang; PMID 24927568, 26391640, 26416747, 33961781, 34646014, 35679397]; NUP88 [HINT, Wang; PMID 35679397]; RANBP2 [HINT, Wang; PMID 35679397]; SEH1L [HINT, Wang; PMID 26391640, 26416747, 26496610, 33961781, 34646014, 35679397]

Intercellular roles and location: intracellular

Target: NUP43
Identifier: Q8NFH3
Protein name: Nucleoporin Nup43